Relations of Homo sapiens PRSS55 in Comparative Toxicogenomics Database, through Pathway Commons
Pathway Commons computed the links between genes from records about chemicals. Many just mean that two genes share a chemical or a treatment in the cited papers.

PRSS55 has its expression controlled by PPARA [PMID 19710929].
PRSS55 is affected by benzo[a]pyrene [PMID 27901495]; bisphenol A [PMID 31601247]; fulvestrant [PMID 31601247]; lead(0) [PMID 19921347]; permethrin [PMID 37047231]; pirinixic acid [PMID 19710929].